Staphylococcus aureus N315 (BioModels MODEL2007150001): Selenocompound metabolism
Organism: Staphylococcus aureus
4 reactions and 3 genes.
The model assigns no subsystems; reactions are grouped by the KEGG pathway of their KEGG reaction, so a group may be only a fragment of its pathway.

1. O-Phosphorylhomoserine succinate-lyase (adding cysteine), EC 2.5.1.48
   O-Phosphorylhomoserine + L-Selenocysteine ⇌ L-Selenocystathionine + Orthophosphate  (cytosol)
   Genes: SA0347
   KEGG R04944

2. O-Succinyl-L-homoserine succinate-lyase (adding cysteine), EC 2.5.1.48
   O-Succinyl-L-homoserine + L-Selenocysteine ⇌ L-Selenocystathionine + Succinate  (cytosol)
   Genes: SA0347
   KEGG R04946

3. Selenomethionine:tRNAMet ligase (AMP-forming), EC 6.1.1.10
   ATP + L-Selenomethionine + tRNA(Met) ⇌ AMP + Diphosphate + Selenomethionyl-tRNA(Met)  (cytosol)
   Genes: SA0448
   KEGG R04773

4. Hydrogen selenide:NADP+ oxidoreductase, EC 1.8.1.9
   Hydrogen selenide + 3 NADPH + 3 H2O ⇌ Selenite + 3 NADP+  (cytosol)
   Genes: SA0719
   KEGG R03596